Pathway: melanin biosynthesis
Organism: Felis catus (Cat) (Felis silvestris catus)

Class: Pigment biosynthesis

Member: 5,6-dihydroxyindole-2-carboxylic acid oxidase, gene TYRP1, UniProt Q2VPW6, EC 1.14.18.-
  2 5,6-dihydroxyindole-2-carboxylate + O2 => 2 indole-5,6-quinone-2-carboxylate + 2 H2O [RHEA:68388]
  Cofactors: Cu(2+), Zn(2+)
  Regulation: The activity depends critically on the nature of the bound metal ion. Catalyzes the oxidation of 5,6-dihydroxyindole-2-carboxylic acid (DHICA) in the presence of bound Cu(2+) ions, but lacks activity in the presence of bound Zn(2+) ions.
  Location: Melanosome membrane; Single-pass type I membrane protein
  Function: Plays a role in melanin biosynthesis. Catalyzes the oxidation of 5,6-dihydroxyindole-2-carboxylic acid (DHICA) into indole-5,6-quinone-2-carboxylic acid in the presence of bound Cu(2+) ions, but not in the presence of Zn(2+). May regulate or influence the type of melanin synthesized (By similarity). Also to a lower extent, capable of hydroxylating tyrosine and producing melanin (By similarity).
  Evidence for the pathway: by similarity
